# CDK8
Organism: Homo sapiens

Complexes listed under this subunit:
- CKM complex: CCNC, CDK8, MED13L, MED12, MED13 [SIGNOR]
- Srb8/9/10/11: CCNC, CDK8, CDK19 [Compleat; PMID 12200444]
- CDK8 subcomplex (CCNC, CDK8, MED12): CCNC, CDK8, MED12 [CORUM; PMID 19047373]
- CDK8 subcomplex (CCNC, CDK8, MED13): CCNC, CDK8, MED13 [CORUM; PMID 19047373]
- hMediator complex (MED23, CDK8, CCNC): CCNC, CDK8, MED23 [CORUM, Compleat; PMID 11416138]
- hMediator complex (MED23, CDK8, CCNC, MED7): MED7, CCNC, CDK8, MED23 [CORUM, Compleat; PMID 10353252]
- CDK8 subcomplex (CCNC, CDK8, MED12, MED13): CCNC, CDK8, MED12, MED13 [CORUM, ComplexPortal, PDB; PMID 19047373, 23563140, 14755292, 22117896; PDB:8tqc, PDB:8tq2]
- CDK8-CyclinC-Mediator complex: CCNC, CDK8 [CORUM, Compleat, ComplexPortal, PDB; PMID 23643644, 14755292, 11416138; PDB:4f6w, PDB:5cei, PDB:5xs2, PDB:5fgk, PDB:5idp, PDB:4f7j, PDB:6t41, PDB:3rgf]